Source: MetaCyc pathway diagram

Processes:
1. ADP + phosphate + acetyl-CoA => acetate + coenzyme A + ATP
   catalysed by: acetate-CoA ligase (ADP-forming) (AcdB, AcdA)

The pathway described above is: acetate and ATP formation from acetyl-CoA II

Identifier: PWY-5535
